Reaction: a wax ester + H2O = Long-chain carboxylate + Long-chain alcohol
Not balanced or not checked.
Compounds:
- a wax ester (MNXM10887; chebi:10036), CO2*2, charge 0, SMILES [*]OC([*])=O
- H2O (WATER; mnx:WATER), H2O, charge 0, SMILES [H]O[H]
- Long-chain carboxylate (MNXM726860; seedM:cpd11653), C3H5O2*, charge 0, SMILES [*]CCC(=O)O
- Long-chain alcohol (MNXM731262; seedM:cpd11650), CH3O*, charge 0, SMILES [*]C([H])([H])O[H]

The same reaction in each source database:
- ModelSEED: H2O + Wax ester = Long-chain alcohol + Long-chain carboxylate

Names: Wax-ester acylhydrolase; R02042; wax-ester hydrolase
EC numbers: 3.1.1.50 (wax-ester hydrolase)
Source identifiers: ModelSEED rxn06085
MetaNetX MNXR147502
